Pathway figure: Gut Microbiota in Inflammatory Bowel Disease
Paper: The Gut Microbiota in Inflammatory Bowel Disease. Peng Qiu, et al. Front Cell Infect Microbiol. 2022;12:733992. PMC8902753, F2
Candidate Homo sapiens genes, from OCR of the figure and alias matching: NLRX1, SIRT1, NLRP3, NLRP6, NOD2, STAT3, FOXP3, COIL
Candidate Mus musculus genes, from OCR of the figure and alias matching: Nlrx1, Sirt1, Nlrp3, H2-S, Nlrp6, Nod2, Stat3, Foxp3, Coil

Caption: Diagram summarizing the pathogenic interaction between the gut microbiome and intestinal epithelial barrier in IBD. NLRX1 boosts the dysbiosis to induce the ileac inflammation via SIRT1 signaling pathway with enrichment of Veillonella and Clostridium. SCFAs produced by microbiota induce the activation of NLRP3 through GPR43 and GPR109A and protect colitis through IL-18. A. parvulum produce H2S to induce ileac inflammation by mitochondrial damage. NLRP6 is a key regulator to facilitate the colonization of A. muciniphila via IL-18 and IL-10 to promote IBD onset. AIEC penetrate the mucus layer and adhere to intestinal epithelial cells through FimH and ceacam6. Enterotoxin secreted by E. coli induce IBD by the NF-κB pathway. SIRT1 participates in the inflammation by stimulating Paneth cell to reflect the bile acids metabolism via the NF-κB signaling pathway. Klebsiella pneumoniae invades intestinal epithelial cells and promotes the secretion of IL-1β and TNF by interacting with macrophages. Fusobacterium nucleatum upregulates CARD3 via NOD2 in colonic epithelial cells to activate the IL-17F/NF-κB signaling pathway. Faecalibacterium prausnitzii produce butyrate to inhibit the IL-6/STAT3/IL-17 pathway to activate Foxp3.The soluble factors released by apoptotic intestinal epithelial cells through caspase3/7 facilitate the colonization of Enterobacteriaceae by driving the pyruvate formate-lyase-encoding pflB gene.
